EC 2.1.1.6: catechol O-methyltransferase (BRENDA) (part 4 of 9)
Reaction: S-adenosyl-L-methionine + a catechol = S-adenosyl-L-homocysteine + a guaiacol

Inhibitors (-) (continued):
- 4',3'',4''-tri-O-methyl epigallocatechin gallate (substrate: epigallocatechin); Sus scrofa [Lu 2003]
- 4',4''-di-O-methyl epigallocatechin gallate (potent inhibitor with epigallocatechin or 3,4-dihydroxy-L-Phe as substrates); Sus scrofa [Lu 2003]
- 4'-(1-benzyl-1H-pyrazol-4-yl)-3-hydroxy-4H-[1,2'-bipyridin]-4-one; Homo sapiens [Zhao 2016]
- 4'-(3,4-dichlorophenyl)-3-hydroxy-4H-[1,2'-bipyridin]-4-one; Homo sapiens [Zhao 2016]
- 4'-4''-di-O-methyl-epigallocatechin-3-gallate (IC50: 0.00015 mM with 2-hydroxyestradiol or 4-hydroxyestradiol as substrate, competitive with respect S-adenyosylmethionine, noncompetitive with respect to catechol); Homo sapiens [Chen 2005]
- 4'-fluoro-3-hydroxy-5'-phenyl-4H-[1,3'-bipyridin]-4-one; Homo sapiens [Zhao 2016]
- 4'-fluoro-4,5-dihydroxy-biphenyl-3-carboxylic acid [(E)-3-[(2S,4R,5R)-4-hydroxy-5-(6-methyl-purin-9-yl)-tetrahydro-furan-2-yl]-allyl]-amide; Rattus norvegicus [Ellermann 2012]
- 4'-fluoro-4,5-dihydroxy-biphenyl-3-carboxylic acid [(E)-3-[(2S,4R,5R)-4-hydroxy-5-(6-methylamino-purin-9-yl)-tetrahydro-furan-2-yl]-allyl]-amide; Rattus norvegicus [Ellermann 2012]
- 4'-O-methyl-(-)-epigallocatechin (IC50: 0.032 mM with 2-hydroxyestradiol as substrate, IC50: 0.04 mM with 4-hydroxyestradiol as substrate); Homo sapiens [Chen 2005]
- 4'-O-methyl-epigallocatechin-3-gallate (IC50: 0.0001 mM with 2-hydroxyestradiol or 4-hydroxyestradiol as substrate); Homo sapiens [Chen 2005]
- 4-(1-phenyl-1H-pyrazol-5-yl)benzene-1,2,3-triol (liver homogenate, 0.03 mM inhibitor: 26.8% metanephrine formed relative to the control in absence of inhibitor (5 min reaction time), pH 7.8, 37°C); Rattus norvegicus [Kiss 2010]
- 4-(5-(3,4-dihydroxy-5-nitrophenyl)-1H-pyrazol-1-yl)benzonitrile (liver homogenate, 0.003 mM inhibitor: 0.3% metanephrine formed relative to the control in absence of inhibitor (5 min reaction time), pH 7.8, 37°C); Rattus norvegicus [Kiss 2010]
- 4-(tert-octyl)phenol (causes significant inhibition of enzyme activity); Homo sapiens [Ho 2008a]
- 4-[1-(4-methylphenyl)-1H-pyrazol-5-yl]benzene-1,2-diol (liver homogenate, 0.03 mM inhibitor: 41.2% metanephrine formed relative to the control in absence of inhibitor (5 min reaction time), pH 7.8, 37°C); Rattus norvegicus [Kiss 2010]
- 4-[4-(4-chlorophenyl)-5-methyl-1H-pyrazol-3-yl]benzene-1,2,3-triol (liver homogenate, 0.003 mM inhibitor: 15.6% metanephrine formed relative to the control in absence of inhibitor (5 min reaction time), pH 7.8, 37°C); Rattus norvegicus [Kiss 2010]
- 4-hydroxyequilenin (inhibits its own methylation by COMT at higher concentrations in the presence of the reducing agent dithiothreitol, irreversible inhibitor, the inhibitor causes formation of intermolecular disulfide bonds, cys33 in recombinant human soluble COMT is the residue most likely modified by the inhibitor); Homo sapiens [Yao 2003]
- 4-nitrocatechol; Candida tropicalis [Veser 1987]
- 4-phenyl-7,8-dihydroxycoumarin; Rattus norvegicus [Tsuji 2009a]
- 5-(1-methyl-1H-pyrazol-5-yl)-3-nitrobenzene-1,2-diol (liver homogenate, 0.003 mM inhibitor: 1.1% metanephrine formed relative to the control in absence of inhibitor (5 min reaction time), pH 7.8, 37°C); Rattus norvegicus [Kiss 2010]
- 5-(cyclopentylsulfonyl)-7-fluoroquinolin-8-ol (compound displays good pharmacokinetics in rats. pIC50 value 8.7 for membrane-bound form, 5.6 for soluble form); Homo sapiens [Buchler 2018]
- 5-[(5E)-5,6,7-trideoxy-7-(2,3-dihydroxy-5-nitrobenzamido)-beta-D-ribo-hept-5-enofuranosyl]-5H-imidazo[4,5-c]pyridine; Rattus norvegicus [Ellermann 2011]
- 5-[(5E)-5,6,7-trideoxy-7-(2,3-dihydroxy-5-nitrobenzamido)-beta-D-ribo-hept-5-enofuranosyl]-5H-pyrrolo[3,2-c]pyridine; Rattus norvegicus [Ellermann 2011]
- 5-[1-(3-chlorophenyl)-1H-pyrazol-5-yl]-2,3-dihydroxybenzoic acid (liver homogenate, 0.03 mM inhibitor: 24.1% metanephrine formed relative to the control in absence of inhibitor (5 min reaction time), pH 7.8, 37°C); Rattus norvegicus [Kiss 2010]
- 5-[1-(3-chlorophenyl)-1H-pyrazol-5-yl]-3-nitrobenzene-1,2-diol (liver homogenate, 0.003 mM inhibitor: 0% metanephrine formed relative to the control in absence of inhibitor (5 min reaction time), pH 7.8, 37°C); Rattus norvegicus [Kiss 2010]
- 5-[1-(3-chlorophenyl)-4-phenyl-1H-pyrazol-5-yl]-3-nitrobenzene-1,2-diol (liver homogenate, 0.003 mM inhibitor: 68.6% metanephrine formed relative to the control in absence of inhibitor (5 min reaction time), pH 7.8, 37°C); Rattus norvegicus [Kiss 2010]
- 5-hydroxy-1-[3-(isoquinolin-4-yl)phenyl]-2-(2,2,2-trifluoro-1-hydroxyethyl)pyridin-4(1H)-one; Homo sapiens, Rattus norvegicus [Robinson 2012]
- 5-hydroxy-2-(thiophen-2-yl)pyrimidin-4(1H)-one; Homo sapiens [Harrison 2015]
- 5-Substituted 3-hydroxy-4-methoxybenzaldehydes; Rattus norvegicus [Borchardt 1982]
- 5-Substituted 3-hydroxy-4-methoxybenzoic acids; Rattus norvegicus [Borchardt 1982]
- 6-methyl-9-[(5E)-5,6,7-trideoxy-7-[5-(4-fluorophenyl)-2,3-dihydroxybenzamido]-beta-D-ribo-hept-5-enofuranosyl]purine; Rattus norvegicus [Ellermann 2011]
- 7-chloro-5-((4-fluorophenyl)sulfonyl)quinolin-8-ol (compound exhibits very low clearance and long half-life in rat pharmacokinetics studies. pIC50 value 6.7 for membrane-bound form, below 5 for soluble form); Homo sapiens [Buchler 2018]
- 7-chloro-5-(cyclopentylsulfonyl)quinolin-8-ol (compound exhibits very low clearance and long half-life in rat pharmacokinetics studies. pIC50 value 7.7 for membrane-bound form, below 5 for soluble form); Homo sapiens [Buchler 2018]
- 7-chloro-5-(pyrrolidin-1-ylsulfonyl)quinolin-8-ol (compound exhibits very low clearance and long half-life in rat pharmacokinetics studies . pIC50 value 8.0 for membrane-bound form, 5.5 for soluble form); Homo sapiens [Buchler 2018]
- 7-fluoro-5-(pyrrolidin-1-ylsulfonyl)quinolin-8-ol (compound displays good pharmacokinetics in rats. pIC50 value 8.4 for membrane-bound form, 5.8 for soluble form); Homo sapiens [Buchler 2018]
- 8-O-methyldaphnetin (0.1 mM, about 20% residual activity. 8-O-methyldaphnetin has no effect on Km but decreases Vmax); Homo sapiens [Liang 2017]
- 9-[(5E)-3,5,6,7-tetradeoxy-3-fluoro-7-[5-(4-fluorophenyl)-2,3-dihydroxybenzamido]-beta-D-xylo-hept-5-enofuranosyl]-N6-methyladenine; Rattus norvegicus [Ellermann 2012]
- 9-[(5E)-3,5,6,7-tetradeoxy-7-[5-(4-fluorophenyl)-2,3-dihydroxybenzamido]-3-methyl-beta-D-xylo-hept-5-enofuranosyl]-N6-propyladenine; Rattus norvegicus [Ellermann 2012]
- 9-[(5E)-5,6,7-trideoxy-7-(2,3-dihydroxy-5-nitrobenzamido)-beta-D-ribo-hept-5-enofuranosyl]purine; Rattus norvegicus [Ellermann 2011]
- 9-hydroxypyrido[2,1-c][1,4]benzothiazin-8(6H)-one; Homo sapiens [Harrison 2015]
- [5-(3,4-dihydroxy-5-nitrophenyl)-4-phenyl-1H-pyrazol-1-yl](4-methylphenyl)methanone (liver homogenate, 0.003 mM inhibitor: 2.8% metanephrine formed relative to the control in absence of inhibitor (5 min reaction time), pH 7.8, 37°C); Rattus norvegicus [Kiss 2010]
- amino group reagents; Sus scrofa [Piedrafita 1990]
- Analogs of S-adenosyl-L-homocysteine (overview: inhibition of the liver, heart and brain enzyme); Rattus norvegicus [Borchardt 1978]
- ascorbic acid; Homo sapiens [Bonifacio 2007]
- benzyl butyl phthalate (causes significant inhibition of enzyme activity); Homo sapiens [Ho 2008a]
- benzyl-3-chloro-5,6-dihydroxy-7-nitrobenzo[b]thiophene-2-carboxylate; Homo sapiens [Rautio 2010]
- beta-thujaplicin (70-100% inhibition at 0.2 mM); Rattus norvegicus [Tong 1977]
- butyl-3-chloro-5,6-dihydroxy-7-nitrobenzo[b]thiophene-2-carboxylate; Homo sapiens [Rautio 2010]
- butyryloxymethyl-3-chloro-5,6-dihydroxy-7-nitrobenzo[b]thiophene-2-carboxylate; Homo sapiens [Rautio 2010]
- Ca2+; Rattus norvegicus, Candida tropicalis, Homo sapiens [Borchardt 1981, Veser 1987, Jeffrey 1984]
- Ca2+ quantum mechanical/molecular mechanical dynamics study; Homo sapiens [Sparta 2012]
- caffeic acid; Homo sapiens [Bonifacio 2007]
- caffeic acid (COMT from liver, using 2-hydroxyestradiol as substrate, in Tris-HCl buffer (10 mM, pH 7.4), at 37°C; COMT from liver, using 4-hydroxyestradiol as substrate, in Tris-HCl buffer (10 mM, pH 7.4), at 37°C; COMT from placenta, using 2-hydroxyestradiol as substrate, in Tris-HCl buffer (10 mM, pH 7.4), at 37°C; COMT from placenta, using 4-hydroxyestradiol as substrate, in Tris-HCl buffer (10 mM, pH 7.4), at 37°C); Homo sapiens [Zhu 2009]
- caffeic acid phenethyl ester (COMT from liver, using 2-hydroxyestradiol as substrate, in Tris-HCl buffer (10 mM, pH 7.4), at 37°C; COMT from liver, using 4-hydroxyestradiol as substrate, in Tris-HCl buffer (10 mM, pH 7.4), at 37°C); Homo sapiens [Zhu 2009]
- catechin; Homo sapiens, Rattus norvegicus, Sus scrofa [Rutherford 2008a]
- catechin (IC50: 0.00164 mM); Homo sapiens [van Duursen 2004]
- catechin (IC50: 14-17 nM for the O-methylation of 2-hydroxyestradiol, IC50: 0.005-0.007 mM for O-methylation of 4-hydroxyestradiol); Homo sapiens [Nagai 2004]
- catechol; Candida tropicalis [Veser 1987]
- CGP 28014; Homo sapiens [Bonifacio 2007]
- chlorogenic acid (COMT from liver, using 2-hydroxyestradiol as substrate, in Tris-HCl buffer (10 mM, pH 7.4), at 37°C; COMT from liver, using 4-hydroxyestradiol as substrate, in Tris-HCl buffer (10 mM, pH 7.4), at 37°C; COMT from placenta, using 2-hydroxyestradiol as substrate, in Tris-HCl buffer (10 mM, pH 7.4), at 37°C; COMT from placenta, using 4-hydroxyestradiol as substrate, in Tris-HCl buffer (10 mM, pH 7.4), at 37°C); Homo sapiens [Zhu 2009]
- chrysin (slight inhibition at 0.3 mM); Homo sapiens [van Duursen 2004]
- Cistus parviflorus leaf extract (mixed type inhibition); Sus scrofa domesticus [Yalcin 2010]
- daidzein (soy isoflavones at hormonally active concentrations cause a significant reduction of both COMT mRNA levels and COMT activity as well as of the methylation of 4-hydroxyestradiol); Homo sapiens [Lehmann 2008]
- daphnetin (0.1 mM, about 10% residual activity); Homo sapiens [Liang 2017]
- dibutyl phthalate (causes significant inhibition of enzyme activity); Homo sapiens [Ho 2008a]
- dihydromyricetin (competitive); Homo sapiens [Zhu 2014]
- diisononyl phthalate (causes significant inhibition of enzyme activity); Homo sapiens [Ho 2008a]
- dioctyl phthalate (causes significant inhibition of enzyme activity); Homo sapiens [Ho 2008a]
- dobutamine (competitive to dopamine); Homo sapiens [Yan 2002]
- dopamine (competitive to dobutamine); Homo sapiens [Yan 2002]
- entacapone; Homo sapiens [Bonifacio 2007, Poor 2016]
- entacapone (0.001 mM, about 10% residual activity); Homo sapiens [Liang 2017]
- epicatechin; Homo sapiens, Rattus norvegicus, Sus scrofa [Rutherford 2008a]
- epicatechin (IC50: 0.00196 mM); Homo sapiens [van Duursen 2004]
- epicatechin (IC50: 44-65 nM for the O-methylation of 2-hydroxyestradiol, IC50: 0.01-0.018 mM for O-methylation of 4-hydroxyestradiol); Homo sapiens [Nagai 2004]
- epigallocatechin; Homo sapiens, Rattus norvegicus, Sus scrofa [Rutherford 2008a]
- epigallocatechin-3-gallate (inhibition in vitro. Supplementation with a high dose does not impair the activity of COMT); Homo sapiens [Lorenz 2014]
- Fe3+ quantum mechanical/molecular mechanical dynamics study; Homo sapiens [Sparta 2012]
- fisetin; Homo sapiens, Rattus norvegicus, Sus scrofa [Rutherford 2008a]
- fisetin (IC50: 0.0033-0.0045 nM for the O-methylation of 2-hydroxyestradiol, IC50: 0.0026-0.0042 nM for O-methylation of 4-hydroxyestradiol); Homo sapiens [Nagai 2004]
- flavone (IC50: 0.00549 mM); Homo sapiens [van Duursen 2004]
- flavonoids (overview: relationship between structure and ability to inhibit); Rattus norvegicus [Schwabe 1972]
- gallic acid; Rattus norvegicus, Candida tropicalis, Homo sapiens [Buu 1977, Veser 1987, Bonifacio 2007]
- Gallic acid methylester; Candida tropicalis [Veser 1987]
- genistein (slight inhibition at 0.3 mM); Homo sapiens [van Duursen 2004]
- genistein (soy isoflavones at hormonally active concentrations cause a significant reduction of both COMT mRNA levels and COMT activity as well as of the methylation of 4-hydroxyestradiol); Homo sapiens [Lehmann 2008]
- Harmaline; Sus scrofa domesticus [Yalcin 2010]
- harmalol; Sus scrofa domesticus [Yalcin 2010]
- Hg2+ (complete inhibition at 1 mM); Streptomyces griseus [Dhar 2000]
- high ionic strength; Rattus norvegicus [Rhee 1988]
- homocysteine; Streptomyces griseus [Dhar 2000]
- iodoacetamide (slight); Candida tropicalis [Veser 1987]
- iodoacetic acid; Bos taurus, Cavia porcellus, Homo sapiens, Mus musculus, Oryctolagus cuniculus, Rattus norvegicus, Sus scrofa [Axelrod 1958, Borchardt 1981, Rhee 1988]
- isobutyryloxymethyl-3-chloro-5,6-dihydroxy-7-nitrobenzo[b]thiophene-2-carboxylate; Homo sapiens [Rautio 2010]
- isopropyl-3-chloro-5,6-dihydroxy-7-nitrobenzo[b]thiophene-2-carboxylate; Homo sapiens [Rautio 2010]
- L-ascorbic acid; Rattus norvegicus, Candida tropicalis [Buu 1977, Veser 1987]
- L-Dopa; Rattus norvegicus, Candida tropicalis [Buu 1977, Veser 1987]
- lactoferrin (bovine lactoferrin binds to and inhibits COMT using its N-terminal region. A fragment of the lactoferrin N-terminal residues 6-50, with two pairs of disulfide bonds, shows higher inhibitory activity than intact lactoferrin. Lactoferrin does not compete with S-adenosylmethionine. COMT activity in the cell extracts form Caco-2 and HepG2 cells is inhibited by lactoferrin and the N-terminal fragment); Homo sapiens [Ikeda 2017]
- methyl-3-chloro-5,6-dihydroxy-7-nitrobenzo[b]thiophene-2-carboxylate; Homo sapiens [Rautio 2010]
- Mg2+ (inhibition above 2 mM; required for activity); Rattus norvegicus [Borchardt 1981]
- Mg2+ (required for activity); Rattus norvegicus, Homo sapiens, Candida tropicalis, Clarias gariepinus [Tong 1977, Ball 1972, Veser 1987, Timmers 1988, Rhee 1988, Jeffrey 1984]
- myricetin (competitive); Homo sapiens [Zhu 2014]
- Myricitrin (competitive); Homo sapiens [Zhu 2014]
- N-(2-[2-[(2R,3S,4R,5R)-5-(6-amino-purin-9-yl)-3,4-dihydroxy-tetrahydro-furan-2-yl]-ethoxy]-ethyl)-2,3-dihydroxy-5-nitro-benzamide (IC50: 0.002 mM); Homo sapiens [Lerner 2003]
- N-(3,4-Dihydroxyphenyl)maleimide (irreversible); Sus scrofa [Piedrafita 1990]
- N-(3,4-Dihydroxyphenyl)succinimide (reversible); Sus scrofa [Piedrafita 1990]
- N-[(2E)-3-[(2R,3S,4R,5R)-3,4-dihydroxy-5-[6-(methylamino)-9H-purin-9-yl]tetrahydrofuran-2-yl]prop-2-en-1-yl]-4'-fluoro-4,5-dihydroxybiphenyl-3-carboxamide; Rattus norvegicus [Ellermann 2012]
- N-[(2E)-3-[(2R,3S,4R,5R)-3,4-dihydroxy-5-[6-(propylamino)-9H-purin-9-yl]tetrahydrofuran-2-yl]prop-2-en-1-yl]-4'-fluoro-4,5-dihydroxybiphenyl-3-carboxamide; Rattus norvegicus [Ellermann 2012]
- N-[(2E)-3-[(2R,3S,4R,5R)-5-(6-amino-9H-purin-9-yl)-3,4-dihydroxytetrahydrofuran-2-yl]prop-2-en-1-yl]-2,3-dihydroxy-5-nitrobenzamide; Rattus norvegicus [Ellermann 2012, Ellermann 2011]
- N-[(2E)-3-[(2R,3S,4R,5R)-5-(6-amino-9H-purin-9-yl)-3,4-dihydroxytetrahydrofuran-2-yl]prop-2-en-1-yl]-4'-fluoro-4,5-dihydroxybiphenyl-3-carboxamide; Rattus norvegicus [Ellermann 2012, Ellermann 2011]
- N-[(2E)-3-[(2R,3S,4R,5R)-5-(6-ethyl-9H-purin-9-yl)-3,4-dihydroxytetrahydrofuran-2-yl]prop-2-en-1-yl]-4'-fluoro-4,5-dihydroxybiphenyl-3-carboxamide; Rattus norvegicus [Ellermann 2012]
- N-[(2E)-3-[(2R,3S,4R,5R)-5-[6-(cyclopropylamino)-9H-purin-9-yl]-3,4-dihydroxytetrahydrofuran-2-yl]prop-2-en-1-yl]-4'-fluoro-4,5-dihydroxybiphenyl-3-carboxamide; Rattus norvegicus [Ellermann 2012]
- N-[(2E)-3-[(2R,3S,4R,5R)-5-[6-(ethylamino)-9H-purin-9-yl]-3,4-dihydroxytetrahydrofuran-2-yl]prop-2-en-1-yl]-4'-fluoro-4,5-dihydroxybiphenyl-3-carboxamide; Rattus norvegicus [Ellermann 2012]
- N-[(2E)-3-[(2R,3S,5R)-5-(6-amino-9H-purin-9-yl)-3-hydroxytetrahydrofuran-2-yl]prop-2-en-1-yl]-2,3-dihydroxy-5-nitrobenzamide; Rattus norvegicus [Ellermann 2012]
- N-[(2E)-3-[(2S,4R,5R)-5-(6-amino-9H-purin-9-yl)-4-hydroxytetrahydrofuran-2-yl]prop-2-en-1-yl]-2,3-dihydroxy-5-nitrobenzamide; Rattus norvegicus [Ellermann 2012]
- N-[(E)-4-[(2R,3S,4R,5R)-5-(6-Amino-purin-9-yl)-3,4-dihydroxy-tetrahydro-furan-2-yl]-but-2-enyl]-2,3-dihydroxy-5-nitro-benzamide (IC50: 9 nM); Homo sapiens [Lerner 2003]
- N-[2-[(2R,3S,4R,5R)-5-(6-amino-9H-purin-9-yl)-3,4-dihydroxytetrahydrofuran-2-yl]ethyl]-2,3-dihydroxy-5-nitrobenzene-1-carboxamide (IC50: 60 nM); Homo sapiens [Lerner 2003]
- N-[3-[(2R,3S,4R,5R)-5-(6-amino-9H-purin-9-yl)-3,4-dihydroxytetrahydrofuran-2-yl]propyl]2,3-dihydroxy-5-nitrobenzene-1-carboxamide (IC50: 200 nM); Homo sapiens [Lerner 2003]
- N-[4-[(2R,3S,4R,5R)-5-(6-amino-9H-purin-9-yl)-3,4-dihydroxytetrahydrofuran-2-yl]butyl]-2,3-dihydroxy-5-nitrobenzene-1-carboxamide (IC50: 0.005 mM); Homo sapiens [Lerner 2003]
- N-[[(2R,3S,4R,5R)-5-(6-amino-9H-purin-9-yl)-3,4-dihydroxy-tetrahydrofuran-2-yl]methyl]-2,3-dihydroxy-5-nitrobenzene-1-carboxamide (IC50: 0.09 mM, very potent bisubstrate inhibitor); Homo sapiens [Lerner 2003]
- N-ethyl-1-[(5E)-5,6,7-trideoxy-7-[5-(4-fluorophenyl)-2,3-dihydroxybenzamido]-beta-D-ribo-hept-5-enofuranosyl]-1H-imidazole-4-carboxamide; Rattus norvegicus [Ellermann 2011]
- N-ethyl-3,4-dihydroxyamphetamine (uncompetitive inhibitor of the sCOMT isoform); Homo sapiens [Meyer 2009]
- N-ethylmaleimide; Rattus norvegicus [Borchardt 1981]
- N-ethylmaleimide (70-100% inhibition at 0.2 mM); Rattus norvegicus [Tong 1977]
- N-ethylmaleimide (complete inhibition at 1 mM); Streptomyces griseus [Dhar 2000]
- N-methyl-1-[(5E)-5,6,7-trideoxy-7-[5-(4-fluorophenyl)-2,3-dihydroxybenzamido]-beta-D-ribo-hept-5-enofuranosyl]-1H-1,2,4-triazole-3-carboxamide; Rattus norvegicus [Ellermann 2011]
- N-methyl-1-[(5E)-5,6,7-trideoxy-7-[5-(4-fluorophenyl)-2,3-dihydroxybenzamido]-beta-D-ribo-hept-5-enofuranosyl]-1H-imidazole-4-carboxamide; Rattus norvegicus [Ellermann 2011]
- N6-methyl-9-[(5E)-5,6,7-trideoxy-7-(2,3-dihydroxy-5-nitrobenzamido)-beta-D-ribo-hept-5-enofuranosyl]adenine; Rattus norvegicus [Ellermann 2011]
- nebicapone; Homo sapiens [Bonifacio 2007]
- nitecapone; Homo sapiens [Bonifacio 2007]
- nordihydroguaiaretic acid; Homo sapiens [Jeffrey 1984]
- norepinephrine (0.01 mM, 41% inhibition of 2-hydroxyestradiol methylation); Rattus norvegicus [Zaccharia L.C.; Dubey 2003]
- OR-462 disubstituted catechol; Rattus norvegicus [Schultz 1989]
- OR486 (depressed COMT activity results in enhanced mechanical and thermal pain sensitivity); Rattus norvegicus [Nackley 2007]
- p-chloromercuribenzoate; Rattus norvegicus, Candida tropicalis [Axelrod 1958, Borchardt 1981, Veser 1987]
- p-chloromercuribenzoate (complete inhibition at 1 mM); Streptomyces griseus [Dhar 2000]
- p-hydroxymercuribenzoate (70-100% inhibition at 0.2 mM); Rattus norvegicus [Tong 1977]
- Peganum harmala seed extract (mixed type inhibition); Sus scrofa domesticus [Yalcin 2010]
- Phenolic compounds; Rattus norvegicus [Axelrod 1958]
- Polyphenolic compounds; Rattus norvegicus [Axelrod 1958]
- propyl-3-chloro-5,6-dihydroxy-7-nitrobenzo[b]thiophene-2-carboxylate; Homo sapiens [Rautio 2010]
- purpurogallin; Candida tropicalis [Veser 1987]
- purpurogallin (decreased Vmax and increased Km-value); Homo sapiens [Lambert 2005]
- purpurogallin carboxylic acid; Homo sapiens [Lambert 2005]
- pyridin-4-yl (5E)-5,6,7-trideoxy-7-(2,3-dihydroxy-5-nitrobenzamido)-1-thio-beta-D-ribo-hept-5-enofuranoside; Rattus norvegicus [Ellermann 2011]
- pyrogallol; Rattus norvegicus, Candida tropicalis, Homo sapiens [Buu 1977, Veser 1987, Bonifacio 2007]
- pyrogallol (70-100% inhibition at 0.2 mM); Rattus norvegicus [Tong 1977]
- quercetin; Homo sapiens, Rattus norvegicus, Sus scrofa [Bonifacio 2007, Rutherford 2008a, Zhu 2010]
- quercetin (0.01 mM, 90% inhibition of 2-hydroxyestradiol methylation); Rattus norvegicus [Zaccharia L.C.; Dubey 2003]
- quercetin (IC50: 0.00048 mM); Homo sapiens [van Duursen 2004]
- quercetin (IC50: 0.0009-0.0015 mM for the O-methylation of 2-hydroxyestradiol, IC50: 0.0005-0.0012 mM for O-methylation of 4-hydroxyestradiol); Homo sapiens [Nagai 2004]
- quercetin (IC50: 0.0085 mM with 2-hydroxyestradiol or 4-hydroxyestradiol as substrate); Homo sapiens [Chen 2005]
- Ro 41-0960; Cricetulus griseus, Rattus norvegicus [Percy 1999, Wentz 2007]
- Ro 41-0960 (IC50: 5-42 nM); Homo sapiens [van Duursen 2004]
- RO-4-4602 (competitive); Rattus norvegicus [Buu 1977]
- Ro41-0960; Homo sapiens [Lu 2007]
- Ro41-0960 (blocks the methoxylation of catechol estrogens, with concomitant 3fold to 4fold increases in the levels of the depurinating adducts. Low activity of COMT leads to higher levels of depurinating estrogen-DNA adducts that can induce mutations and initiate cancer); Homo sapiens [Zahid 2007]
- Ro41-0960 (depressed COMT activity results in enhanced mechanical and thermal pain sensitivity); Rattus norvegicus [Nackley 2007]
- S-adenosyl-L-homocysteine; Rattus norvegicus, Homo sapiens, Candida tropicalis [Borchardt 1981, Borchardt 1978, Coward 1973, Ball 1972, Rivett 1982, Veser 1987, Lotta 1995]
- S-adenosyl-L-homocysteine (50% inhibition at about 0.005 mM); Homo sapiens [Zhu 2000]
- S-adenosyl-L-methionine; Homo sapiens [Chen 2005]
- Salsolidine; Rattus norvegicus [Tunnicliff 1983]
- Salsolidine (i.e. 1-methyl-6,7-dimethoxy-1,2,3,4-tetrahydroisoquinoline, competitive inhibition of 3,4-dihydroxybenzoic acid methylation); Rattus norvegicus [Sanft 1989]
- salvianolic acid B (weak inhibitor. In vivo, a single intravenous dose of salvianolic acid B decreases the plasma concentration of 3-O-methyldopa, with no obvious effect on the pharmacokinetics of L-dopa); Rattus norvegicus [Qi 2015]
- theaflavin-3,3'-digallate (decreased Vmax and increased Km-value); Homo sapiens [Lambert 2005]
- tolcapone; Homo sapiens [Bonifacio 2007]
- tolcapone (inhibitor of isoform MB-COMT, substrate of isoform S-COMT); Homo sapiens [Robinson 2012]
- tolcapone (possibility of genotype-targeted pharmacology for the treatment of cognitive dysfunction associated with schizophrenia. Even though tolcapone has proved useful in this regard, its hepatotoxicity proscribes its wide-spread use. The development of COMT inhibitors that can permeate the blood-brain barrier effectively and are devoid of serious adverse effects will allow expansion of the search for more specific, selective and effective therapies for the treatment of cognitive disorders); Homo sapiens [Apud 2007]
- tolcapone (strongly inhibits the formation of 3-methylsalvianolic acid B in vitro and in vivo, without any change in its plasma concentration. Tolcapone significantly increases the cumulative bile excretion of salvianolic acid from 3% to 40% in the rat); Rattus norvegicus [Qi 2015]
- tolcapone (tolcapone increases significantly the cytotoxic effect of high dose UVB irradiation in HaCat cells. High concentrations of tolcapone reduce melanin levels in melanoma cells parallel to reduced cell numbers); Homo sapiens [Magina 2012]
- Triton X-100; Homo sapiens [Jeffrey 1984]
- tropolone; Homo sapiens, Rattus norvegicus, Candida tropicalis [Axelrod 1958, Buu 1977, Rivett 1982, Veser 1987, Jeffrey 1985, Jeffrey 1984, Bonifacio 2007, Meyers 2010]
- tropolone (70-100% inhibition at 0.2 mM); Rattus norvegicus [Tong 1977]

References:
[Axelrod 1958] Axelrod, J.; Tomchick, R. Enzymatic O-methylation of epinephrine and other catechols (1958), J. Biol. Chem., 233, 702-705.
[Borchardt 1981] Borchardt, R.T. Catechol O-methyltransferase (1981), Methods Enzymol., 77, 267-272.
[Borchardt 1978] Borchardt, R.T.; Cheng, C.F. Purification and characterization of rat heart and brain catechol methyltransferase (1978), Biochim. Biophys. Acta, 522, 49-62.
[Tong 1977] Tong, J.H.; D'Iorio, A. Solubilization and partial purification of particulate catechol-O-methyltransferase from rat liver (1977), Can. J. Biochem., 55, 1108-1113.
[Buu 1977] Buu, N.T.; Kuchel, O.; Parent, M.T. Competitive inhibition of catechol O-methyltransferase by RO-4-4602 (1977), Can. J. Biochem., 55, 771-773.
[Sanft 1989] Sanft, K.; Thomas, H. Competitive inhibition of catechol-O-methyltransferase by tetrahydro-isochinoline alkaloids salsolidin and 1-carboxysalsolin (1989), Z. Naturforsch. C, 44, 173-176.
[Schwabe 1972] Schwabe, K.P.; Flohe, L. Catechol-O-methyltransferase, 3. Relationship between the structure of flavonoids and their ability to inhibit catechol-O-methyltransferase (1972), Hoppe-Seyler's Z. Physiol. Chem., 353, 476-482.
[Coward 1973] Coward, J.K.; Slisz, E.P.; Wu, F.Y.H. Kinetic studies on catechol O-methyltransferase. Product inhibition and the nature of the catechol binding site (1973), Biochemistry, 12, 2291-2297.
[Ball 1972] Ball, P.; Knuppen, R.; Haupt, M.; Breuer, H. Kinetic properties of a soluble catechol O-methyltransferase of human liver (1972), Eur. J. Biochem., 26, 560-569.
[Rivett 1982] Rivett, A.J.; Roth, J.A. Kinetic studies on the O-methylation of dopamine by human brain membrane-bound catechol O-methyltransferase (1982), Biochemistry, 21, 1740-1742.
[Veser 1987] Veser, J. Kinetics and inhibition studies of catechol O-methyltransferase from the yeast Candida tropicalis (1987), J. Bacteriol., 169, 3696-3700.
[Piedrafita 1990] Piedrafita, F.J.; Elorriaga, C.; Fernandez-Alvarez, E.; Nieto, O. Inhibition of catechol-O-methyltransferase by N-(3,4-dihydroxyphenyl) maleimide (1990), J. Enzyme Inhib., 4, 43-50.
[Schultz 1989] Schultz, E.; Nissinen, E. Inhibition of rat liver and duodenum soluble catechol-O-methyltransferase by a tight-binding inhibitor OR-462 (1989), Biochem. Pharmacol., 38, 3953-3956.
[Timmers 1988] Timmers, R.J.M.; Lambert, J.G.D. Kinetic studies of catechol-O-methyltransferase from the brain of the African catfish, Clarias gariepinus (1988), Comp. Biochem. Physiol. C Comp. Pharmacol. Toxicol., 91, 399-402.
[Rhee 1988] Rhee, J.; Myung Un, C. Rat liver catechol-O-methyltransferase: Purification and general properties (1988), Hanguk Saenghwahakhoe Chi, 21, 60-67.
[Jeffrey 1985] Jeffrey, D.R.; Roth, J.A. Purification and kinetic mechanism of human brain soluble catechol-O-methyltransferase (1985), J. Neurochem., 44, 881-885.
[Jeffrey 1984] Jeffrey, D.R.; Roth, J.A. Characterization of membrane-bound and soluble catechol-O-methyltransferase from human frontal cortex (1984), J. Neurochem., 42, 826-832.
[Tunnicliff 1983] Tunnicliff, G.; Ngo, T.T. Kinetics of rat brain soluble catechol-O-methyltransferase and its inhibition by substrate analogues (1983), Int. J. Biochem., 15, 733-738.
[Borchardt 1982] Borchardt, R.T.; Huber, J.H.; Houston, M. Catechol O-methyltransferase. 10. 5-Substituted 3-hydroxy-4-methoxybenzoic acids (isovanillic acids) and 5-substituted 3-hydroxy-4-methoxybenzaldehydes (isovanillins) as potential inhibitors (1982), J. Med. Chem., 25, 258-263.
[Percy 1999] Percy, E.; Kaye, D.M.; Lambert, G.W.; Gruskin, S.; Esler, M.D.; Du, X.J. Catechol-O-methyltransferase activity in CHO cells expressing norepinephrine transporter (1999), Br. J. Pharmacol., 128, 774-780.
[Yan 2002] Yan, M.; Webster, L.T., Jr.; Blumer, J.L. Kinetic interactions of dopamine and dobutamine with human catechol-O-methyltransferase and monoamine oxidase in vitro (2002), J. Pharmacol. Exp. Ther., 301, 315-321.
[Lotta 1995] Lotta, T.; Vidgren, J.; Tilgmann, C.; Ulmanen, I.; Melen, K.; Julkunen, I.; Taskinen, J. Kinetics of human soluble and membrane-bound catechol O-methyltransferase: A revised mechanism and description of the thermolabile variant of the enzyme (1995), Biochemistry, 34, 4202-4210.
[Zhu 2000] Zhu, B.T.; Patel, U.K.; Cai, M.X.; Conney, A.H. O-Methylation of tea polyphenols catalyzed by human placental cytosolic catechol-O-methyltransferase (2000), Drug Metab. Dispos., 28, 1024-1030.
[Dhar 2000] Dhar, K.; Rosazza, J.P.N. Purification and characterization of Streptomyces griseus catechol O-methyltransferase (2000), Appl. Environ. Microbiol., 66, 4877-4882.
[Chen 2005] Chen, D.; Wang, C.Y.; Lambert, J.D.; Ai, N.; Welsh, W.J.; Yang, C.S. Inhibition of human liver catechol-O-methyltransferase by tea catechins and their metabolites: structure-activity relationship and molecular-modeling studies (2005), Biochem. Pharmacol., 69, 1523-1531.
[Lambert 2005] Lambert, J.D.; Chen, D.; Wang, C.Y.; Ai, N.; Sang, S.; Ho, C.T.; Welsh, W.J.; Yang, C.S. Benzotropolone inhibitors of estradiol methylation: kinetics and in silico modeling studies (2005), Bioorg. Med. Chem., 13, 2501-2507.
[Yao 2003] Yao, J.; Li, Y.; Chang, M.; Wu, H.; Yang, X.; Goodman, J.E.; Liu, X.; Liu, H.; Mesecar, A.D.; Van Breemen, R.B.; Yager, J.D.; Bolton, J.L. Catechol estrogen 4-hydroxyequilenin is a substrate and an inhibitor of catechol-O-methyltransferase (2003), Chem. Res. Toxicol., 16, 668-675.
[Lu 2003] Lu, H.; Meng, X.; Yang, C.S. Enzymology of methylation of tea catechins and inhibition of catechol-O-methyltransferase by (-)-epigallocatechin gallate (2003), Drug Metab. Dispos., 31, 572-579.
[Nagai 2004] Nagai, M.; Conney, A.H.; Zhu, B.T. Strong inhibitory effects of common tea catechins and bioflavonoids on the O-methylation of catechol estrogens catalyzed by human liver cytosolic catechol-O-methyltransferase (2004), Drug Metab. Dispos., 32, 497-504.
[Zaccharia L.C.; Dubey 2003] Zaccharia L.C.; Dubey, R.K.; Mi, Z.; Jackson, E.K. Methylation of 2-hydroxyestradiol in isolated organs (2003), Hypertension, 42, 82-87.
[Lerner 2003] Lerner, C.; Masjost, B.; Ruf, A.; Gramlich, V.; Jakob-Roetne, R.; Zurcher, G.; Borroni, E.; Diederich, F. Bisubstrate inhibitors for the enzyme catechol-O-methyltransferase (COMT): influence of inhibitor preorganisation and linker length between the two substrate moieties on binding affinity (2003), Org. Biomol. Chem., 1, 42-49.
[van Duursen 2004] van Duursen, M.B.; Sanderson, J.T.; de Jong, P.C.; Kraaij, M.; van den Berg, M. Phytochemicals inhibit catechol-O-methyltransferase activity in cytosolic fractions from healthy human mammary tissues: implications for catechol estrogen-induced DNA damage (2004), Toxicol. Sci., 81, 316-324.
[Lehmann 2008] Lehmann, L.; Jiang, L.; Wagner, J. Soy isoflavones decrease the catechol-O-methyltransferase-mediated inactivation of 4-hydroxyestradiol in cultured MCF-7 cells (2008), Carcinogenesis, 29, 363-370.
[Bonifacio 2007] Bonifacio, M.J.; Palma, P.N.; Almeida, L.; Soares-da-Silva, P. Catechol-O-methyltransferase and its inhibitors in Parkinsons disease (2007), CNS Drug Rev., 13, 352-379.
[Apud 2007] Apud, J.A.; Weinberger, D.R. Treatment of cognitive deficits associated with schizophrenia: potential role of catechol-O-methyltransferase inhibitors (2007), CNS Drugs, 21, 535-557.
[Zahid 2007] Zahid, M.; Saeed, M.; Lu, F.; Gaikwad, N.; Rogan, E.; Cavalieri, E. Inhibition of catechol-O-methyltransferase increases estrogen-DNA adduct formation (2007), Free Radic. Biol. Med., 43, 1534-1540.
[Rutherford 2008a] Rutherford, K.; Le Trong, I.; Stenkamp, R.E.; Parson, W.W. Crystal structures of human 108V and 108M catechol O-methyltransferase (2008), J. Mol. Biol., 380, 120-130.
[Lu 2007] Lu, F.; Zahid, M.; Saeed, M.; Cavalieri, E.L.; Rogan, E.G. Estrogen metabolism and formation of estrogen-DNA adducts in estradiol-treated MCF-10F cells. The effects of 2,3,7,8-tetrachlorodibenzo-p-dioxin induction and catechol-O-methyltransferase inhibition (2007), J. Steroid Biochem. Mol. Biol., 105, 150-158.
[Nackley 2007] Nackley, A.G.; Tan, K.S.; Fecho, K.; Flood, P.; Diatchenko, L.; Maixner, W. Catechol-O-methyltransferase inhibition increases pain sensitivity through activation of both beta 2- and beta 3-adrenergic receptors (2007), Pain, 128, 199-208.
[Wentz 2007] Wentz, M.J.; Shi, S.Q.; Shi, L.; Salama, S.A.; Harirah, H.M.; Fouad, H.; Garfield, R.E.; Al-Hendy, A. Treatment with an inhibitor of catechol-O-methyltransferase activity reduces preterm birth and impedes cervical resistance to stretch in pregnant rats (2007), Reproduction, 134, 831-839.
[Tsuji 2009a] Tsuji, E.; Okazaki, K.; Takeda, K. Crystal structures of rat catechol-O-methyltransferase complexed with coumarine-based inhibitor (2009), Biochem. Biophys. Res. Commun., 378, 494-497.
[Meyer 2009] Meyer, M.R.; Maurer, H.H. Enantioselectivity in the methylation of the catecholic phase I metabolites of methylenedioxy designer drugs and their capability to inhibit catechol-O-methyltransferase-catalyzed dopamine 3-methylation (2009), Chem. Res. Toxicol., 22, 1205-1211.
[Ho 2008a] Ho, P.W.; Chu, A.C.; Kwok, K.H.; Liu, H.F.; Kung, M.H.; Ramsden, D.B.; Ho, S.L. Effects of plasticisers and related compounds on the expression of the soluble form of catechol-O-methyltransferase in MCF-7 cells (2008), Curr. Drug Metab., 9, 276-279.
[Zhu 2009] Zhu, B.T.; Wang, P.; Nagai, M.; Wen, Y.; Bai, H.W. Inhibition of human catechol-O-methyltransferase (COMT)-mediated O-methylation of catechol estrogens by major polyphenolic components present in coffee (2009), J. Steroid Biochem. Mol. Biol., 113, 65-74.
[Meyers 2010] Meyers, B.; DAgostino, A.; Walker, J.; Kritzer, M. Gonadectomy and hormone replacement exert region- and enzyme isoform-specific effects on monoamine oxidase and catechol-O-methyltransferase activity in prefrontal cortex and neostriatum of adult male rats (2010), Neuroscience, 165, 850-862.
[Ellermann 2012] Ellermann, M.; Lerner, C.; Burgy, G.; Ehler, A.; Bissantz, C.; Jakob-Roetne, R.; Paulini, R.; Allemann, O.; Tissot, H.; Gruenstein, D.; Stihle, M.; Diederich, F.; Rudolph, M.G. Catechol-O-methyltransferase in complex with substituted 3-deoxyribose bisubstrate inhibitors (2012), Acta Crystallogr. Sect. D, 68, 253-260.
[Rautio 2010] Rautio, J.; Leppaenen, J.; Lehtonen, M.; Laine, K.; Koskinen, M.; Pystynen, J.; Savolainen, J.; Sairanen, M. Design, synthesis and in vitro/in vivo evaluation of orally bioavailable prodrugs of a catechol-O-methyltransferase inhibitor (2010), Bioorg. Med. Chem. Lett., 20, 2614-2616.
[Ellermann 2011] Ellermann, M.; Paulini, R.; Jakob-Roetne, R.; Lerner, C.; Borroni, E.; Roth, D.; Ehler, A.; Schweizer, W.B.; Schlatter, D.; Rudolph, M.G.; Diederich, F. Molecular recognition at the active site of catechol-O-methyltransferase (COMT): adenine replacements in bisubstrate inhibitors (2011), Chemistry, 17, 6369-6381.
[Zhu 2010] Zhu, B.T.; Wu, K.Y.; Wang, P.; Cai, M.X.; Conney, A.H. O-methylation of catechol estrogens by human placental catechol-o-methyltransferase: interindividual differences in sensitivity to heat inactivation and to inhibition by dietary polyphenols (2010), Drug Metab. Dispos., 38, 1892-1899.
[Kiss 2010] Kiss, L.E.; Ferreira, H.S.; Torrao, L.; Bonifacio, M.J.; Palma, P.N.; Soares-da-Silva, P.; Learmonth, D.A. Discovery of a long-acting, peripherally selective inhibitor of catechol-O-methyltransferase (2010), J. Med. Chem., 53, 3396-3411.
[Yalcin 2010] Yalcin, D.; Bayraktar, O. Inhibition of catechol-O-methyltransferase (COMT) by some plant-derived alkaloids and phenolics (2010), J. Mol. Catal. B, 64, 162-166.
[Robinson 2012] Robinson, R.G.; Smith, S.M.; Wolkenberg, S.E.; Kandebo, M.; Yao, L.; Gibson, C.R.; Harrison, S.T.; Polsky-Fisher, S.; Barrow, J.C.; Manley, P.J.; Mulhearn, J.J.; Nanda, K.K.; Schubert, J.W.; Trotter, B.W.; Zhao, Z.; Sanders, J.M.; Smith, R.F.; McLoughlin, D.; Sharma, S.; Hall, D.L.; Walker, T.L.; Kershner, J.L.; , B. Characterization of non-nitrocatechol pan and isoform specific catechol-O-methyltransferase inhibitors and substrates (2012), ACS Chem. Neurosci., 3, 129-140.
[Lorenz 2014] Lorenz, M.; Paul, F.; Moobed, M.; Baumann, G.; Zimmermann, B.F.; Stangl, K.; Stangl, V. The activity of catechol-O-methyltransferase (COMT) is not impaired by high doses of epigallocatechin-3-gallate (EGCG) in vivo (2014), Eur. J. Pharmacol., 740, 645-651.
[Zhu 2014] Zhu, X.; Jia, Y.H. Inhibition of catechol-O-methyltransferase (COMT) by myricetin, dihydromyricetin, and myricitrin (2014), Pharmazie, 69, 183-186.
[Magina 2012] Magina, S.; Vieira-Coelho, M.A.; Serrao, M.P.; Kosmus, C.; Moura, E.; Moura, D. Ultraviolet B radiation differentially modifies catechol-O-methyltransferase activity in keratinocytes and melanoma cells (2012), Photodermatol. Photoimmunol. Photomed., 28, 137-141.
[Sparta 2012] Sparta, M.; Alexandrova, A.N. How metal substitution affects the enzymatic activity of catechol-O-methyltransferase (2012), PLoS ONE, 7, e47172.
[Qi 2015] Qi, Q.; Cao, L.; Li, F.; Wang, H.; Liu, H.; Hao, H.; Hao, K. Salvianolic acid B as a substrate and weak catechol-O-methyltransferase inhibitor in rats (2015), Xenobiotica, 45, 820-827.
[Harrison 2015] Harrison, S.T.; Poslusney, M.S.; Mulhearn, J.J.; Zhao, Z.; Kett, N.R.; Schubert, J.W.; Melamed, J.Y.; Allison, T.J.; Patel, S.B.; Sanders, J.M.; Sharma, S.; Smith, R.F.; Hall, D.L.; Robinson, R.G.; Sachs, N.A.; Hutson, P.H.; Wolkenberg, S.E.; Barrow, J.C. Synthesis and evaluation of heterocyclic catechol mimics as inhibitors of catechol-O-methyltransferase (COMT) (2015), ACS Med. Chem. Lett., 6, 318-323 .
[Poor 2016] Poor, M.; Zrinyi, Z.; K?szegi, T. Structure related effects of flavonoid aglycones on cell cycle progression of HepG2 cells Metabolic activation of fisetin and quercetin by catechol-O-methyltransferase (COMT) (2016), Biomed. Pharmacother., 83, 998-1005 .
[Zhao 2016] Zhao, Z.; Harrison, S.T.; Schubert, J.W.; Sanders, J.M.; Polsky-Fisher, S.; Zhang, N.R.; McLoughlin, D.; Gibson, C.R.; Robinson, R.G.; Sachs, N.A.; Kandebo, M.; Yao, L.; Smith, S.M.; Hutson, P.H.; Wolkenberg, S.E.; Barrow, J.C. Synthesis and optimization of N-heterocyclic pyridinones as catechol-O-methyltransferase (COMT) inhibitors (2016), Bioorg. Med. Chem. Lett., 26, 2952-2956 .
[Buchler 2018] Buchler, I.; Akuma, D.; Au, V.; Carr, G.; de Leon, P.; DePasquale, M.; Ernst, G.; Huang, Y.; Kimos, M.; Kolobova, A.; Poslusney, M.; Wei, H.; Swinnen, D.; Montel, F.; Moureau, F.; Jigorel, E.; Schulze, M.E.D.; Wood, M.; Barrow, J.C. Optimization of 8-hydroxyquinolines as inhibitors of catechol O-methyltransferase (2018), J. Med. Chem., 61, 9647-9665 .
[Ikeda 2017] Ikeda, M.; Iijima, H.; Shinoda, I.; Iwamoto, H.; Takeda, Y. Inhibitory effect of bovine lactoferrin on catechol-O-methyltransferase (2017), Molecules, 22, 1373 .
[Liang 2017] Liang, S.C.; Ge, G.B.; Xia, Y.L.; Pei-Pei, D.; Ping, W.; Qi, X.Y.; Cai-Xia, T.; Ling, Y. Inhibition of human catechol-O-methyltransferase-mediated dopamine O-methylation by daphnetin and its Phase II metabolites (2017), Xenobiotica, 47, 498-504 .